Network analysis performed on converging genes differentially regulated in response to different stresses in mouse and between different selected Flinders lines
The endogenous and reactive depression subtypes revisited: integrative animal and human studies implicate multiple distinct molecular mechanisms underlying major depressive disorder. Karim Malki, et al. BMC Med. 2014;12:73-73. PMC4046519, F4

Network analysis performed on converging genes differentially regulated in response to different stresses in mouse and between different selected Flinders lines. The pathway comprises over half the reference molecules uploaded to the Ingenuity database system (12 out of the 21 reference molecules). The pathway implicates a number of genes previously associated with MDD and antidepressant treatment response, including Ppm1a, Ywhaz, NkFb and Mapk.

Candidate Homo sapiens genes, from OCR of the figure and alias matching: ZBTB20, TTC3, INSRR, TIMP3, OTUB1, SRRM2, PTN, RBM39, TUBB2A, ARC, MYLK3, TTLL7, TUBB8, VAMP2, EML1
